Ortholog: 2-dehydrotetronate isomerase
KEGG ortholog K22131
Symbol: otnI
EC: 5.3.1.35

Reactions catalysed
- 2-Dehydro-L-erythronate <=> 3-Dehydro-L-erythronate (R11721)
- 2-Dehydro-D-erythronate <=> 3-Dehydro-L-threonate (R11722)

Functional classification
- KEGG Orthology (KO) > Not Included in Pathway or Brite > Unclassified: metabolism > Enzymes with EC numbers
- Enzymes > 5. Isomerases > 5.3  Intramolecular oxidoreductases > 5.3.1  Interconverting aldoses and ketoses, and related compounds > 5.3.1.35  2-dehydrotetronate isomerase

Genes in model organisms
- Escherichia coli K-12 MG1655: ygbM
- Pseudomonas aeruginosa PAO1: PA0550

Cross-references
- COG: COG3622

References
- Zhang X et al. Assignment of function to a domain of unknown function: DUF1537 is a new kinase family in catabolic pathways for acid sugars. Proc Natl Acad Sci U S A 113:E4161-9 (2016) doi:10.1073/pnas.1605546113
